Automatic matches of the figure's words to Homo sapiens gene names (unchecked): PBRM1, HDAC2, HDAC3, HDAC9, HDAC4, HDAC6, SIRT2, SIRT4, HDAC8, HDAC11, HDAC1, HDAC5, SIRT5, SIRT3, SIRT1, SIRT7, SIRT6, HDAC7, HDAC10, PPP3R2, PPP3CA, PPP3CB, PPP3CC, PPP3R1, NFATC3, CCL16

Caption: Upon intestinal tumorigenesis selectively some bacterial species do not expand, due to different mucus composition or to competition with other bacteria and their corresponding metabolites. If these bacterial species are reintroduced, they induce the release of SCFAs. F. PB1 or H. biformis metabolic products act as HDAC inhibitors in the adenomas inducing an increase in acetylation and downmodulation of the calcineurin-NFATc3 pathway, which is involved in cell proliferation.
Paper: Endogenous murine microbiota member Faecalibaculum rodentium and its human homolog protect from intestinal tumor growth. Elena Zagato, et al. Nat Microbiol. ;5(3):511-524. PMC7048616, F10
Pathway figure: Endogenous murine microbiota member Faecalibaculum rodentium and its human homolog protect from intestinal tumor growth
